A lipid-related gene of Arabidopsis thaliana (LIPID MAPS Proteome Database).

GO function: diacylglycerol O-acyltransferase activity (IEA)
GO process: glycerolipid biosynthetic process (IEA)
Domains: O-acyltransferase, WSD1, C-terminal; O-acyltransferase, WSD1, N-terminal

Name of this entry: AT5G53380, O-acyltransferase (WSD1-like) family protein (Arabidopsis thaliana).